Protein lipoylation via endogenous pathway in Pseudomonas savastanoi pv. phaseolicola (strain 1448A / Race 6) (Pseudomonas syringae pv. phaseolicola (strain 1448A / Race 6))

Class: Protein modification

Sub-pathway: protein N(6)-(lipoyl)lysine from octanoyl-[acyl-carrier-protein]
Step 1 of 2: Octanoyltransferase, gene lipB (PSPPH_4400), UniProt Q48DM5, EC 2.3.1.181
  octanoyl-[ACP] + L-lysyl-[protein] = N(6)-octanoyl-L-lysyl-[protein] + holo-[ACP] + H(+) [RHEA:17665]
  Location: Cytoplasm
  Function: Catalyzes the transfer of endogenously produced octanoic acid from octanoyl-acyl-carrier-protein onto the lipoyl domains of lipoate-dependent enzymes. Lipoyl-ACP can also act as a substrate although octanoyl-ACP is likely to be the physiological substrate.
  Evidence for the pathway: by sequence model
Step 2 of 2: Lipoyl synthase, gene lipA (PSPPH_4399), UniProt Q48DM6, EC 2.8.1.8
  [[Fe-S] cluster scaffold protein carrying a second [4Fe-4S](2+) cluster] + N(6)-octanoyl-L-lysyl-[protein] + 2 oxidized [2Fe-2S]-[ferredoxin] + 2 S-adenosyl-L-methionine + 4 H(+) = [[Fe-S] cluster scaffold protein] + N(6)-[(R)-dihydrolipoyl]-L-lysyl-[protein] + 4 Fe(3+) + 2 hydrogen sulfide + 2 5'-deoxyadenosine + 2 L-methionine + 2 reduced [2Fe-2S]-[ferredoxin] [RHEA:16585]
  Cofactors: [4Fe-4S] cluster
  Location: Cytoplasm
  Function: Catalyzes the radical-mediated insertion of two sulfur atoms into the C-6 and C-8 positions of the octanoyl moiety bound to the lipoyl domains of lipoate-dependent enzymes, thereby converting the octanoylated domains into lipoylated derivatives.
  Evidence for the pathway: by sequence model
